# C1b-C8x:*-*:C5a+C5a-C8y+C8y; C5a-C8y:*-*:C1b+C2b+O5a-C8x+C8x+O1a; C5a-C8y:O5a+*-*+C8y:C1b+C6a-C8x+C6a; C6a-C8y:O6a+*-*+C8y:C2b+O6a-C8x+O1a
KEGG reaction class RC00764 (atom-type changes at the reaction centre, the different atoms and the matched atoms)

Substrate-product pairs
* 2,5-Dihydroxybenzoate / Maleylpyruvate

Reactions
* 2,5-Dihydroxybenzoate + Oxygen <=> Maleylpyruvate (R02656)
